Participants:
- dCDP [dCDP(3−)]: CHEBI:58593; formula C9H12N3O10P2, charge -3; SMILES Nc1ccn([C@H]2C[C@H](O)[C@@H](COP(=O)([O-])OP(=O)([O-])[O-])O2)c(=O)n1
- GTP [GTP(4−)]: CHEBI:37565; formula C10H12N5O14P3, charge -4; SMILES Nc1nc2c(ncn2[C@@H]2O[C@H](COP(=O)([O-])OP(=O)([O-])OP(=O)([O-])[O-])[C@@H](O)[C@H]2O)c(=O)[nH]1
- dCTP [dCTP(4−)]: CHEBI:61481; formula C9H12N3O13P3, charge -4; SMILES Nc1ccn([C@H]2C[C@H](O)[C@@H](COP(=O)([O-])OP(=O)([O-])OP(=O)([O-])[O-])O2)c(=O)n1
- GDP [GDP(3−)]: CHEBI:58189; formula C10H12N5O11P2, charge -3; SMILES Nc1nc2c(ncn2[C@@H]2O[C@H](COP(=O)([O-])OP(=O)([O-])[O-])[C@@H](O)[C@H]2O)c(=O)[nH]1
Reaction SMILES (left to right): [H][C@]1(COP(=O)([O-])OP(=O)([O-])[O-])O[C@@]([H])(N2C=CC(N)=NC2=O)C[C@@H]1O.NC1=NC2=C(N=CN2[C@@H]2O[C@H](COP(=O)([O-])OP(=O)([O-])OP(=O)([O-])[O-])[C@@H](O)[C@H]2O)C(=O)N1>>NC1=NC(=O)N([C@H]2C[C@H](O)[C@@H](COP(=O)([O-])OP(=O)([O-])OP(=O)([O-])[O-])O2)C=C1.NC1=NC2=C(N=CN2[C@@H]2O[C@H](COP(=O)([O-])OP(=O)([O-])[O-])[C@@H](O)[C@H]2O)C(=O)N1
Status: approved, chemically balanced.

Enzymes curated in Swiss-Prot (16 proteins, 10 organisms):
- Homo sapiens (Human): AK1, Adenylate kinase isoenzyme 1 (P00568; experimental; PMID:23416111); AK4, Adenylate kinase 4, mitochondrial (P27144; experimental; PMID:23416111); AK9, Adenylate kinase 9 (Q5TCS8; experimental; PMID:23416111)
- Bos taurus (Bovine): AK1, Adenylate kinase isoenzyme 1 (P00570; by similarity); AK4, Adenylate kinase 4, mitochondrial (Q0VCP1; by similarity)
- Cyprinus carpio (Common carp): ak1, Adenylate kinase isoenzyme 1 (P12115; by similarity)
- Gallus gallus (Chicken): AK1, Adenylate kinase isoenzyme 1 (P05081; by similarity)
- Mesocricetus auratus (Golden hamster): Ak1, Adenylate kinase isoenzyme 1 (P86195; by similarity)
- Mus musculus (Mouse): Ak9, Adenylate kinase 9 (G3UYQ4; by similarity); Ak1, Adenylate kinase isoenzyme 1 (Q9R0Y5; by similarity); Ak4, Adenylate kinase 4, mitochondrial (Q9WUR9; by similarity)
- Oryctolagus cuniculus (Rabbit): AK1, Adenylate kinase isoenzyme 1 (P00569; by similarity)
- Pongo abelii (Sumatran orangutan) (Pongo pygmaeus abelii): AK4, Adenylate kinase 4, mitochondrial (Q5R421; by similarity)
- Rattus norvegicus (Rat): Ak1, Adenylate kinase isoenzyme 1 (P39069; by similarity); Ak4, Adenylate kinase 4, mitochondrial (Q9WUS0; by similarity)
- Sus scrofa (Pig): AK1, Adenylate kinase isoenzyme 1 (P00571; by similarity)

Literature: PMID:23416111

These participants make up RHEA:79875: dCDP + GTP = dCTP + GDP
Specific form of: a 2'-deoxyribonucleoside 5'-diphosphate + GTP = a 2'-deoxyribonucleoside 5'-triphosphate + GDP (RHEA:79883)
